# late endosome
Organism: Homo sapiens
Source: Ramilowski location, location

Members (21):
- AP1AR, BST2, CD1E, CLN3, LAMP1, LDLR, MTM1, OSBPL1A, PIK3C3, PIK3R4, RAB27A, RAB7A, RAB7B, RAB9A, RUBCN, SQSTM1, TMEM192, UNC13D, UVRAG, VIPAS39, VPS36